Decreased, Sodium conductance 1 leads to Increased, Atrioventricular block and bradycardia
Key event relationship 594, AOP-Wiki
Upstream event: Decreased, Sodium conductance 1
Downstream event: Increased, Atrioventricular block and bradycardia

Part of:
- Sodium channel inhibition leading to congenital malformations (AOP 94)